nkd1 (ZFIN:ZDB-GENE-061108-3)
GO-CAM causal activity model. Organism: Danio rerio.

Annotated activities:
- nkd1 acts causally upstream of or within Kupffer's vesicle development [mutant phenotype: PMID 20858476]
- nkd1 acts causally upstream of or within Spemann organizer formation [mutant phenotype: PMID 17689523]
- nkd1 acts causally upstream of or within heart jogging [mutant phenotype: PMID 20858476]
- nkd1 acts causally upstream of or within negative regulation of canonical Wnt signaling pathway [direct assay: PMID 21490931]
- nkd1 acts causally upstream of or within embryonic heart tube left/right pattern formation [mutant phenotype: PMID 20858476]
- nkd1 acts causally upstream of or within neural plate morphogenesis [genetic interaction: PMID 17689523]
- nkd1 acts causally upstream of or within left/right pattern formation [mutant phenotype: PMID 20858476]
- nkd1 acts causally upstream of or within Wnt signaling pathway [mutant phenotype: PMID 17689523]
- nkd1 acts causally upstream of or within negative regulation of protein import into nucleus [direct assay: PMID 21490931]
Other statements:
- nkd1 (located in cytoplasm) [direct assay: PMID 21490931]
- nkd1 (located in plasma membrane) [direct assay: PMID 21490931]